A logical model

Compartments: extracellular; cytosol

Species
- il6 [extracellular]: symbol S_4; fixed. Interleukin 6 (interferon, beta 2) [Homo sapiens(human)]
- slim [extracellular]: symbol S_5; fixed. Four and a half LIM domains 1 UniProt ID: Q13642
- mtor [extracellular]: symbol S_12; fixed. Mechanistic target of rapamycin (serine/threonine kinase) UniProt ID: P42345
- ship [extracellular]: symbol S_14; fixed. Inositol polyphosphate-5-phosphatase, 145kDa
- pdk1 [extracellular]: symbol S_20; fixed. 3-phosphoinositide-dependent protein kinase 1 Uniprot ID: Q15118 Gene Name: PDPK1
- pias1 [extracellular]: symbol S_22; fixed. Protein inhibitor of activated STAT, 1 UniProt ID: O75925
- sirp1a [extracellular]: symbol S_39; fixed. Signal-regulatory protein alpha UniProt ID: P78324
- gab1_kin [extracellular]: symbol S_40; fixed. A yet unknown alternative Gab1 tyrosine protein kinase, located at the plasma membrane [1].
- cyt_ptpe [extracellular]: symbol S_44; fixed. Protein tyrosine phosphatase, non-receptor type 13 UniProt ID: Q12923
- ros [extracellular]: symbol S_46; fixed. Reactive oxygen species, such as enzymatic intermediates. Click here for more examples.
- pias3 [extracellular]: symbol S_61; fixed. Protein inhibitor of activated STAT, 3 UniProt ID: Q9Y6X2
- nfkb [extracellular]: symbol S_67; fixed. Referring to p65(RelA):p50 heterodimers in this context [1]. Nuclear factor
- pten [extracellular]: symbol S_74; fixed. Phosphatase and tensin homolog
- gp130m [extracellular]: symbol S_77; fixed. Membrane-bound gp130 [1]. Interleukin 6 signal transducer (gp130, oncostatin M receptor)
- phlpp [extracellular]: symbol S_85; fixed. PH domain and leucine rich repeat protein phosphatase 1 UniProt ID:O60346 Gene N
- il6rc_p [cytosol]: symbol S_1; initial 0; levels 0-1. Phosphorylated functional il-6 receptor complex [1]: Interleukin 6 receptor UniProt ID: P08887
- a2m_gfbg [cytosol]: symbol S_2; initial 0; levels 0-1. This node represents alpha2-macroglobulin and gamma fibirnogen [1]. Alpha-2-macroglobulin [Homo sapiens (human)]
- mek6 [cytosol]: symbol S_3; initial 0; levels 0-1. Mitogen-activated protein kinase kinase 6 [Homo sapiens(human)]
- camk24 [cytosol]: symbol S_6; initial 0; levels 0-1. Represents Ca2+/Calmodulin (CAM- dependent protein kinase 2 or Ca2+/Calmodulin (CAM- dependent protein kinase 4 [1]: Calcium/calmodulin-dependent protein kinase II beta
- cebpd [cytosol]: symbol S_7; initial 0; levels 0-1. UniProt ID: P49716 Recommended name: CCAAT/enhancer-binding protein delta
- vav [cytosol]: symbol S_8; initial 0; levels 0-1. Proto-oncogene vav UniProt ID: P15498
- pkcd [cytosol]: symbol S_9; initial 0; levels 0-1. Protein kinase C, delta
- bad [cytosol]: symbol S_10; initial 0; levels 0-1. BCL2-associated agonist of cell death [Homo sapiens (human)]
- cebpb [cytosol]: symbol S_11; initial 0; levels 0-1. UniProt ID: P17676 Recommended
- stat3_ta [cytosol]: symbol S_13; initial 0; levels 0-1. Trans-activated STAT3 (S/Y phosphorylated) [1]. Signal transducer and activator of transcription 3 (acute-phase response factor) (STAT3) UniProt Accession ID: P40763 Gene Name: STAT3 Gene ID: 6774
- ir [cytosol]: symbol S_15; initial 0; levels 0-1. Insulin Receptor UniProt ID: P06213 Gene Name: INSR
- plcg [cytosol]: symbol S_16; initial 0; levels 0-1. phospholipase C, gamma 1 (PLCG1) UniProt Accession ID: P19174 Gene Name: PLCG1 NCBI Gene ID: 5535
- pip3 [cytosol]: symbol S_17; initial 0; levels 0-1. Phosphatidylinositol Triphosphate PubChem ID:
- irs1_py [cytosol]: symbol S_18; initial 0; levels 0-1. Insulin receptor substrate 1
- raf1 [cytosol]: symbol S_19; initial 0; levels 0-1. v-Raf-1 murine leukemia viral oncogene homolog 1 UniProt ID: P04049 Gene Name: RAF1 Gene ID: 5894
- akt [cytosol]: symbol S_21; initial 0; levels 0-1.
- mekk1 [cytosol]: symbol S_23; initial 0; levels 0-1. Mitogen-activated protein kinase kinase kinase 1, E3 ubiquitin protein ligase UniProt ID: Q13233
- var_app [cytosol]: symbol S_24; initial 0; levels 0-1. Various hepatic acute-phase plasma protein (APP) gene promoters [1].
- gsk3 [cytosol]: symbol S_25; initial 0; levels 0-1. Glycogen synthase kinase 3 [Homo sapiens(human)] ?/? (species refers to both currently known isoforms)
- mek4 [cytosol]: symbol S_26; initial 0; levels 0-1. Mitogen-activated protein kinase kinase 4 [Homo sapiens (human)]
- cfos [cytosol]: symbol S_27; initial 0; levels 0-1. UniProt ID: P01100
- gp80s_a [cytosol]: symbol S_28; initial 0; levels 0-1. Ligand-occupied gp80s [1]. Interleukin 6 receptor
- tdum_shp2_il6rc_p [cytosol]: symbol S_29; initial 0; levels 0-1. Timescale dummy species [1].
- cmyc [cytosol]: symbol S_30; initial 0; levels 0-1. v-myc avian myelocytomatosis viral oncogene homolog UniProt ID:P01106

This is IL-6 Signalling (SBML model, repository sybila/biodivine-boolean-models).

Publication: PMID 21968890

The pro-inflammatory cytokines interleukin 1 (IL-1) and 6 (IL-6) are crucially involved in the regulation of a multitude of physiological processes, in particular coordinating the immune response upon bacterial infection and tissue injury. Both interleukins induce complex signalling cascades and trigger the production of mitogenic, pro-proliferative, anti-apoptotic, chemotactic, and pro-angiogenic factors thereby affecting the delicate balance between regenerationvs. invasive growth, tumourigenesis and metastasis. Moreover, several links to insulin resistance have been found within their associated signalling networks. Focusing on this from a systems biology perspective, we introduce comprehensive large-scale network models of IL-1 and IL-6 signalling which are based on a logical modelling approach and reflect the current biological knowledge. Theoretical network analysis enabled us to uncover general topological features and to make testable predictions on the stimulus-response behaviour of the networks. In this context, non-intuitive network-wide species dependencies as well as structures of regulatory feedback and feed-forward mechanisms could be characterised. By integrating high-throughput phosphoproteomic data from primary human hepatocytes we optimised the model structures to obtain models with high prediction accuracy for hepatocytes. Our model-based data analysis, for instance, suggested model modifications regarding (i) Akt contribution to IL-1-stimulated p38 MAPK activation and (ii) insignificant p38 MAPK activation in response to IL-6. In light of the presented results and in conjunction with the detailed model documentations, both models hold great potential for theoretical studies and practical applications. (part 1 of 3)